Organism: Homo sapiens
Source: HPMR, subsubclass

Members (8):
- ADGRE1, ADGRE3, ADGRE4P, ADGRV1, CELSR1, CELSR2, CELSR3, CMKLR1

Category: CD97 antigen/egf-like module containing, mucin-like/EMR2